Mycotoxin biosynthesis in Bipolaris victoriae (strain FI3) (Victoria blight of oats agent) (Cochliobolus victoriae)

Class: Mycotoxin biosynthesis

Member: Copper amine oxidase vicK1, gene VicK1, UniProt W7E8S5, EC 1.4.3.-
  Cofactors: Cu cation, Ca(2+), L-topaquinone residue
  Function: Copper amine oxidase, part of the gene cluster that mediates the biosynthesis of the secondary metabolite victorin, the molecular basis for Victoria blight of oats (PubMed:32929037). Within the pathway, vicK1 catalyzes the oxidative deamination of the N-terminal glycyl moiety of the hexapeptides in order to produce the active glyoxylate form victorins (PubMed:32929037). The pathway starts with the processing of the precursor vicA1 by several endopeptidases including kexin proteases as well as the cluster-specific S28 family peptidases vicPa and vicPb to produce 7 identical copies of the hexapeptide Gly-Leu-Lys-Leu-Ala-Phe. After being excised from the precursor peptide, the core peptides are cyclized and modified post-translationally by enzymes encoded within the gene cluster. The ustYa family oxidase vicYb is required for the formation of the macrocycle in victorin and the copper amine oxidases (CAOs) vicK1 and vicK2 are responsible for converting victorin to the active form by oxidizing the N-terminal glycyl residue in the peptides to glyoxylate. Relaxed substrate specificity of enzymes in the victorin biosynthetic pathway results in a metabolic grid that produces a set of analogs including victorinines B, C, E or HV-toxin M (Probable).
  Evidence for the pathway: experimental (PMID:32929037)
Member: UstYa family oxidase VicYa, gene VicYa, UniProt W7E4C5, EC 1.-.-.-
  Function: UstYa family oxidase, part of the gene cluster that mediates the biosynthesis of the secondary metabolite victorin, the molecular basis for Victoria blight of oats (PubMed:32929037). The role of vicYa within the pathway has still to be determined (PubMed:32929037). The pathway starts with the processing of the precursor vicA1 by several endopeptidases including kexin proteases as well as the cluster-specific S28 family peptidases vicPa and vicPb to produce 7 identical copies of the hexapeptide Gly-Leu-Lys-Leu-Ala-Phe. After being excised from the precursor peptide, the core peptides are cyclized and modified post-translationally by enzymes encoded within the gene cluster. The ustYa family oxidase vicYb is required for the formation of the macrocycle in victorin and the copper amine oxidases (CAOs) vicK1 and vicK2 are responsible for converting victorin to the active form by oxidizing the N-terminal glycyl residue in the peptides to glyoxylate. Relaxed substrate specificity of enzymes in the victorin biosynthetic pathway results in a metabolic grid that produces a set of analogs including victorinines B, C, E or HV-toxin M (Probable).
  Evidence for the pathway: curator inference (PMID:32929037)
Member: UstYa family oxidase VicYb, gene VicYb, UniProt W7E0Q5, EC 1.-.-.-
  Function: UstYa family oxidase, part of the gene cluster that mediates the biosynthesis of the secondary metabolite victorin, the molecular basis for Victoria blight of oats (PubMed:32929037). Within the pathway, vicYb catalyzes the oxidative cyclization of the core peptide (PubMed:32929037). The pathway starts with the processing of the precursor vicA1 by several endopeptidases including kexin proteases as well as the cluster-specific S28 family peptidases vicPa and vicPb to produce 7 identical copies of the hexapeptide Gly-Leu-Lys-Leu-Ala-Phe. After being excised from the precursor peptide, the core peptides are cyclized and modified post-translationally by enzymes encoded within the gene cluster. The ustYa family oxidase vicYb is required for the formation of the macrocycle in victorin and the copper amine oxidases (CAOs) vicK1 and vicK2 are responsible for converting victorin to the active form by oxidizing the N-terminal glycyl residue in the peptides to glyoxylate. Relaxed substrate specificity of enzymes in the victorin biosynthetic pathway results in a metabolic grid that produces a set of analogs including victorinines B, C, E or HV-toxin M (Probable).
  Evidence for the pathway: experimental (PMID:32929037)
Member: UstYa family oxidase VicYc, gene VicYc, UniProt W7DZP2, EC 1.-.-.-
  Function: UstYa family oxidase, part of the gene cluster that mediates the biosynthesis of the secondary metabolite victorin, the molecular basis for Victoria blight of oats (PubMed:32929037). The role of vicYc within the pathway has still to be determined (PubMed:32929037). The pathway starts with the processing of the precursor vicA1 by several endopeptidases including kexin proteases as well as the cluster-specific S28 family peptidases vicPa and vicPb to produce 7 identical copies of the hexapeptide Gly-Leu-Lys-Leu-Ala-Phe. After being excised from the precursor peptide, the core peptides are cyclized and modified post-translationally by enzymes encoded within the gene cluster. The ustYa family oxidase vicYb is required for the formation of the macrocycle in victorin and the copper amine oxidases (CAOs) vicK1 and vicK2 are responsible for converting victorin to the active form by oxidizing the N-terminal glycyl residue in the peptides to glyoxylate. Relaxed substrate specificity of enzymes in the victorin biosynthetic pathway results in a metabolic grid that produces a set of analogs including victorinines B, C, E or HV-toxin M (Probable).
  Evidence for the pathway: curator inference (PMID:32929037)
Member: Ribosomally synthesized cyclic peptide victorin precursosr vicA1, gene vicA1, UniProt W7DQ33
  Function: Ribosomally synthesized cyclic peptide victorin precursor, part of the gene cluster that mediates the biosynthesis of the secondary metabolite victorin, the molecular basis for Victoria blight of oats (PubMed:32929037). The vicA1 translated product contains a 7-fold repeated peptide embedding the hexapeptide Gly-Leu-Lys-Leu-Ala-Phe, that is converted into the cyclic victorin (PubMed:32929037).
  Evidence for the pathway: experimental (PMID:32929037)
Member: Serine protease vicPa, gene vicPa, UniProt W7DQR8, EC 3.4.-.-
  Function: Serine protease, part of the gene cluster that mediates the biosynthesis of the secondary metabolite victorin, the molecular basis for Victoria blight of oats (PubMed:32929037). Within the pathway, vicPa and vicPb are probably involved in the processing of the vicA1 and vicA2 precursors (Probable). The pathway starts with the processing of the precursor vicA1 by several endopeptidases including kexin proteases as well as the cluster-specific S28 family peptidases vicPa and vicPb to produce 7 identical copies of the hexapeptide Gly-Leu-Lys-Leu-Ala-Phe. After being excised from the precursor peptide, the core peptides are cyclized and modified post-translationally by enzymes encoded within the gene cluster. The ustYa family oxidase vicYb is required for the formation of the macrocycle in victorin and the copper amine oxidases (CAOs) vicK1 and vicK2 are responsible for converting victorin to the active form by oxidizing the N-terminal glycyl residue in the peptides to glyoxylate. Relaxed substrate specificity of enzymes in the victorin biosynthetic pathway results in a metabolic grid that produces a set of analogs including victorinines B, C, E or HV-toxin M (Probable).
  Evidence for the pathway: curator inference (PMID:32929037)
Member: Serine protease vicPb, gene vicPb, UniProt W7E3A0, EC 3.4.-.-
  Function: Serine protease, part of the gene cluster that mediates the biosynthesis of the secondary metabolite victorin, the molecular basis for Victoria blight of oats (PubMed:32929037). Within the pathway, vicPa and vicPb are probably involved in the processing of the vicA1 and vicA2 precursors (Probable). The pathway starts with the processing of the precursor vicA1 by several endopeptidases including kexin proteases as well as the cluster-specific S28 family peptidases vicPa and vicPb to produce 7 identical copies of the hexapeptide Gly-Leu-Lys-Leu-Ala-Phe. After being excised from the precursor peptide, the core peptides are cyclized and modified post-translationally by enzymes encoded within the gene cluster. The ustYa family oxidase vicYb is required for the formation of the macrocycle in victorin and the copper amine oxidases (CAOs) vicK1 and vicK2 are responsible for converting victorin to the active form by oxidizing the N-terminal glycyl residue in the peptides to glyoxylate. Relaxed substrate specificity of enzymes in the victorin biosynthetic pathway results in a metabolic grid that produces a set of analogs including victorinines B, C, E or HV-toxin M (Probable).
  Evidence for the pathway: curator inference (PMID:32929037)
